Alachlor degradation pathway (EAWAG Biocatalysis/Biodegradation Database)

Alachlor is an aniline herbicide used to control annual grasses and broadleaf weeds in field corn, soybeans, and peanuts. It is a selective systemic herbicide, absorbed by germinating shoots and roots. It works by interfering with the plant's ability to produce protein and elongate roots. When directly applied to soil, it may leach into groundwater and thereby pose a potential health hazard to humans and animals (Sette et al., 2004).
Alachlor is degraded by many soil microorganisms, although no pure or mixed cultures able to extensively degrade or mineralize alachlor have been reported. Bacteria and fungi can degrade alachlor through co-metabolism. Sette et al., (2004) used six highly tolerant streptomycete strains in their studies and identified the main biodegradation products as dechlorinated indole compounds, a quinoline derivative compound and a chlorinated indole derivative. Of all the strains reported to degrade alachlor, strain LS182 did not generate the carcinogenic product 2,6-diethylaniline. Hence, LS182 strain may be the best strain to use in bioremediation of alachlor.
Reactions A-C, below, all occur spontaneously, in water without microbial inocula. These abiotic reactions are predominently hydrolyses, including dehalogenation and amide hydrolysis, but include more complex reactions as well. The alachlor hydrolase reaction is enzyme-mediated, but also occurs at a slower rate abiotically (Sette et al., 2004).
Alachlor can be detoxified by displacement of the chlorine group with a thiol (e.g. glutathione, coenzyme A, cysteine) to produce an alachlor-thiol conjugate. These reactions occur both abiotically and enzymatically via glutathione-S-transferase (GST). Soil microorganisms with GST activity have been shown to product alachlor-cysteine and alachlor-cysteine-glycine conjugates (Zablotowicz et al., 1995). Further enzymatic oxidation of these conjugates produce alachlor-ESA (ethyl sulfonic acid) (Stamper et al., 1998). Possible metabolites of alachlor-ESA found in soil and groundwater include alachlor-OA (oxanilic acid) (Postle et al., 2004) and N-(2,6-Diethylphenyl)-ESA (Thurman et al., 2002).
Tiedje et al., (1975) studied the degradation of alachlor by the soil fungus, Chaetomium globosum, and identified four metabolites: 2-Chloro-2',6'-diethylacetanilide, 2,6-Diethyl-N-(methoxymethyl)aniline, 2,6-Diethylaniline and 1-Chloroacetyl-2,3-dihydro-7-ethylindole.
The following is a text-format Alachlor pathway map. An organism which can initiate the pathway is given, but other organisms may also carry out later steps. Follow the links for more information on compounds or reactions.

Reactions in order from the starting compound:
1. alachlor hydrolase (EC 3.3.2.-): Alachlor (CCc1cccc(CC)c1N(COC)C(=O)CCl) + H2O => 2-Chloro-2',6'-diethylacetanilide (CCc1cccc(CC)c1NC(=O)CCl) + Formaldehyde (C=O) + CH3OH; rule bt0243: N-substituted Amide to Amide + Aldehyde or Ketone; reference: Duraes Sette L, Mendonca Alves Da Costa LA, Marsaioli AJ, Manfio GP. Appl Microbiol Biotechnol (2004) 64(5): 712-7.
2. no enzyme named: Alachlor (CCc1cccc(CC)c1N(COC)C(=O)CCl) + H2O => 2-Hydroxy-2',6'-diethyl-N-acetanilide (CCc1cccc(CC)c1N(COC)C(=O)CO) + HCl; rule bt0022: Halomethyl derivative to 1-Methylalcohol derivative; reference: Duraes Sette L, Mendonca Alves Da Costa LA, Marsaioli AJ, Manfio GP. Appl Microbiol Biotechnol (2004) 64(5): 712-7.
3. alachlor amidohydrolase (EC 3.5.1.-): Alachlor (CCc1cccc(CC)c1N(COC)C(=O)CCl) + OH- => Chloroacetate ([O-]C(=O)CCl) + 2,6-Diethyl-N-(methoxymethyl)aniline (CCc1cccc(CC)c1NCOC); rule bt0430: tertiary Amide to Carboxylate + secondary Amine; reference: Duraes Sette L, Mendonca Alves Da Costa LA, Marsaioli AJ, Manfio GP. Appl Microbiol Biotechnol (2004) 64(5): 712-7.
4. 2-chloro-2',6'-diethylactanilide dehydrogenase (EC 1.1.-.-): 2-Chloro-2',6'-diethylacetanilide (CCc1cccc(CC)c1NC(=O)CCl) => 1-Chloroacetyl-2,3-dihydro-7-ethylindole (CCc1cccc2CCN(C(=O)CCl)c12) + 2H+ + 2e-; reference: Duraes Sette L, Mendonca Alves Da Costa LA, Marsaioli AJ, Manfio GP. Appl Microbiol Biotechnol (2004) 64(5): 712-7.
5. no enzyme named: 2-Chloro-2',6'-diethylacetanilide (CCc1cccc(CC)c1NC(=O)CCl) + OH- => Chloroacetate ([O-]C(=O)CCl) + 2,6-Diethylaniline (CCc1cccc(CC)c1N); rule bt0067: secondary Amide to Carboxylate + primary Amine; reference: Duraes Sette L, Mendonca Alves Da Costa LA, Marsaioli AJ, Manfio GP. Appl Microbiol Biotechnol (2004) 64(5): 712-7.
6. 2-hydroxy-2',6'-diethyl-N-acetanilide hydrolase (EC 3.3.2.-): 2-Hydroxy-2',6'-diethyl-N-acetanilide (CCc1cccc(CC)c1N(COC)C(=O)CO) + H2O => Formaldehyde (C=O) + N-(2,6-Diethylphenyl)-2-hydroxyacetamide (CCc1cccc(CC)c1NC(=O)CO) + CH3OH; rule bt0243: N-substituted Amide to Amide + Aldehyde or Ketone; reference: Duraes Sette L, Mendonca Alves Da Costa LA, Marsaioli AJ, Manfio GP. Appl Microbiol Biotechnol (2004) 64(5): 712-7.
7. 2,6-diethyl-N-(methoxymethyl)aniline dehydrogenase (EC 1.1.-.-): 2,6-Diethyl-N-(methoxymethyl)aniline (CCc1cccc(CC)c1NCOC) => 7-Ethyl-3-methyl-2-methoxy-2,3-dihydroindole (CCc1cccc2C(C)C(Nc12)OC) + 2H+ + 2e-; reference: Duraes Sette L, Mendonca Alves Da Costa LA, Marsaioli AJ, Manfio GP. Appl Microbiol Biotechnol (2004) 64(5): 712-7.
8. 2,6-diethyl-N-(methoxymethyl)aniline hydrolase (EC 3.3.2.-): 2,6-Diethyl-N-(methoxymethyl)aniline (CCc1cccc(CC)c1NCOC) + H2O => 2,6-Diethylaniline (CCc1cccc(CC)c1N) + Formaldehyde (C=O) + CH3OH; rule bt0063: primary Amine to Aldehyde or Ketone; reference: Duraes Sette L, Mendonca Alves Da Costa LA, Marsaioli AJ, Manfio GP. Appl Microbiol Biotechnol (2004) 64(5): 712-7.
9. no enzyme named: 2,6-Diethyl-N-(methoxymethyl)aniline (CCc1cccc(CC)c1NCOC) => N-(2,6-Diethylphenyl)-methyleneamine (CCc1cccc(CC)c1N=C); reference: Duraes Sette L, Mendonca Alves Da Costa LA, Marsaioli AJ, Manfio GP. Appl Microbiol Biotechnol (2004) 64(5): 712-7.
10. 1-chloroacetyl-2,3-dihydro-7-ethylindole amidohydrolase (EC 3.5.1.-): 1-Chloroacetyl-2,3-dihydro-7-ethylindole (CCc1cccc2CCN(C(=O)CCl)c12) + OH- => Chloroacetate ([O-]C(=O)CCl) + 7-Ethylindole (CCc1cccc2CCNc12); rule bt0430: tertiary Amide to Carboxylate + secondary Amine; reference: Duraes Sette L, Mendonca Alves Da Costa LA, Marsaioli AJ, Manfio GP. Appl Microbiol Biotechnol (2004) 64(5): 712-7.
11. N-(2,6-diethylphenyl)-2-hydroxyacetamide hydrolase (EC 3.5.1.-): N-(2,6-Diethylphenyl)-2-hydroxyacetamide (CCc1cccc(CC)c1NC(=O)CO) + OH- => Glycolate + 2,6-Diethylaniline (CCc1cccc(CC)c1N); rule bt0067: secondary Amide to Carboxylate + primary Amine; reference: Duraes Sette L, Mendonca Alves Da Costa LA, Marsaioli AJ, Manfio GP. Appl Microbiol Biotechnol (2004) 64(5): 712-7.
12. N-(2,6-diethylphenyl)-methyleneamine dehydrogenase (EC 1.1.-.-): N-(2,6-Diethylphenyl)-methyleneamine (CCc1cccc(CC)c1N=C) => 2-Ethenyl-6-ethyl-N-methylideneaniline (CCc1cccc(C=C)c1N=C) + 2H+ + 2e-; reference: Duraes Sette L, Mendonca Alves Da Costa LA, Marsaioli AJ, Manfio GP. Appl Microbiol Biotechnol (2004) 64(5): 712-7.
13. 2-ethenyl-6-ethyl-N-methylideneaniline dehydrogenase (EC 1.1.-.-): 2-Ethenyl-6-ethyl-N-methylideneaniline (CCc1cccc(C=C)c1N=C) => 8-Ethylquinoline (CCc1cccc2cccnc12) + 2H+ + 2e-; reference: Duraes Sette L, Mendonca Alves Da Costa LA, Marsaioli AJ, Manfio GP. Appl Microbiol Biotechnol (2004) 64(5): 712-7.
14. no enzyme named: 2-Ethenyl-6-ethyl-N-methylideneaniline (CCc1cccc(C=C)c1N=C) => 7-Ethyl-N-methylindole (CCc1cccc2ccn(C)c12); reference: Duraes Sette L, Mendonca Alves Da Costa LA, Marsaioli AJ, Manfio GP. Appl Microbiol Biotechnol (2004) 64(5): 712-7.

Text map:
            Alachlor                                      Alachlor		                             Alachlor
        Streptomyces sp.                              Streptomyces sp.                                   Streptomyces sp.
       LS166, LS177, LS182                              LS166, LS177                                    LS166, LS177, LS182
       Chaetomium globosum                                    |                                         Chaetomium globosum
                |                                             |                                                  |
                | alachlor                                    | B                                                | alachlor
                | hydrolase                                   | (spontaneous)                                    | amidohydrolase
                |                                             |                                                  |
                v                                             v                                                  v
            2-Chloro-         not LS182           2-Hydroxy-2',6'-diethyl-                not LS182        2,6-Diethyl-
    2',6'-diethylacetanilide ---------+                N-acetanilide                      +--------- N-(methoxymethyl)aniline
                |                     |                       |                           |               not C.globosum
                |                     |                       |                           |                      |
                |                     |                       | 2-hydroxy-2',6'-          |                      |
                | 2-chloro-2',6'-     |                       | diethyl-N-acetanilide     |                      |
                | diethylacetanilide  |                       | hydrolase                 |                      |
                | dehydrogenase       |                       |                           |        +-------------+-------------+
                |                     |                       |                           |        |                           |
                v                     |                       v                           |        | 2,6-diethyl-              |
   1-Chloroacetyl-2,3-dihydro-        |            [N-(2,6-Diethylphenyl)-                |        | N-(methoxymethyl)         v C
         7-ethylindole                |              2-hydroxyacetamide]                  |        | aniline dehydrogenase     | (spontaneous)
                |                     |                       |                           |        |                           |
                | 1-chloroacetyl-     |                       |                           |        v                           v
                | 2,3 dihydro-        |                       | N-(2,6-diethylphenyl)-    |   7-Ethyl-3-             N-(2,6-Diethylphenyl)-
                | 7-ethylindole       |                       | 2-hydroxyacetamide        | methyl-2-methoxy-           methyleneamine
                | amidohydrolase      |                       | hydrolase                 | 2,3-dihydroindole                  |
                |                     |                       |                           |                                    | N-(2,6-diethylphenyl)-
                v                     |                       v                           |                                    | methyleneamine
          7-Ethylindole               +-------------> 2,6-Diethylaniline <----------------+                                    | dehydrogenase
                                       A                                  2,6-diethyl-                                         |
                                       (spontaneous)                      N-(methoxymethyl)aniline                             v
                                                                          hydrolase                                   [2-Ethenyl-6-ethyl-
                                                                                                                      N-methylideneaniline]
                                                                                                                               |
                                                                                                                               |
                                                                                                                               |
                                                                                                              +----------------+----------------+
                                                                                                              |                                 |
                                                                                                              | 2-ethenyl-6-ethyl-              |
                                                                                                              | N-methylideneaniline            v D
                                                                                                              | dehydrogenase                   |
                                                                                                              |                                 |
                                                                                                              v                                 v
                                                                                                      8-Ethylquinoline               7-Ethyl-N-methylindole